Organism: Homo sapiens
Source: CPAD, pathway

Members (6):
CALB2, HOXC9, IL32, KPNB1, PPARG, WWOX

Category: Intrinsic apoptosis signaling pathway